Lipoprotein biosynthesis (signal peptide cleavage) in Chlamydia abortus (strain DSM 27085 / S26/3) (Chlamydophila abortus)

Class: Protein modification

Member: Lipoprotein signal peptidase, gene lspA (CAB205), UniProt Q5L6Q8, EC 3.4.23.36
  Release of signal peptides from bacterial membrane prolipoproteins. Hydrolyzes -Xaa-Yaa-Zaa-|-(S,diacylglyceryl)Cys-, in which Xaa is hydrophobic (preferably Leu), and Yaa (Ala or Ser) and Zaa (Gly or Ala) have small, neutral side chains.
  Location: Cell inner membrane; Multi-pass membrane protein
  Function: This protein specifically catalyzes the removal of signal peptides from prolipoproteins.
  Evidence for the pathway: by sequence model
